Pathway: L-serine biosynthesis
Organism: Shewanella baltica (strain OS155 / ATCC BAA-1091)

Class: Amino-acid biosynthesis

Sub-pathway: L-serine from 3-phospho-D-glycerate
Step 2 of 3: Phosphoserine aminotransferase, gene serC (Sbal_2063), UniProt A3D4A1, EC 2.6.1.52
  O-phospho-L-serine + 2-oxoglutarate = 3-phosphooxypyruvate + L-glutamate [RHEA:14329]
  4-(phosphooxy)-L-threonine + 2-oxoglutarate = (R)-3-hydroxy-2-oxo-4-phosphooxybutanoate + L-glutamate [RHEA:16573]
  Cofactors: pyridoxal 5'-phosphate
  Location: Cytoplasm
  Function: Catalyzes the reversible conversion of 3-phosphohydroxypyruvate to phosphoserine and of 3-hydroxy-2-oxo-4-phosphonooxybutanoate to phosphohydroxythreonine.
  Evidence for the pathway: by sequence model
